titanium dioxide
Caenorhabditis elegans, Comparative Toxicogenomics Database, MeSH C009495

Titanium dioxide results in increased expression of mRNA:
- sod-2, sod-3 (PMID 22973466)

Interactions in context:
- SOD-2 results in decreased susceptibility to titanium dioxide (PMID 22973466)
